Pathway figure: The cold signaling pathway, which involves ICE1 and CBF3/DREB1A
Paper: Cold Signaling and Cold Response in Plants. Kenji Miura, et al. Int J Mol Sci. 2013 Mar;14(3):5312-5337. PMC3634503, F1

Caption: The cold signaling pathway, which involves ICE1 and CBF3/DREB1A. ICE1 is a MYC-type transcription factor and binds to cis-elements in the promoter of CBF3/DREB1A to induce its expression. CBF3/DREB1A is an AP2-type transcription factor to regulate expression of COR (cold-regulated genes) and cold tolerance. Ubiquitylation of ICE1 is mediated by HOS1, an ubiquitin E3 ligase for proteasome-dependent degradation. SIZ1, a SUMO E3 ligase, mediates sumoylation (SUMO conjugation) of ICE1, probably leading to blocking of ubiquitylation and stabilization of ICE1.
